# TXNDC11
Organism: Homo sapiens
Identifier: Q6PKC3
Protein name: Thioredoxin domain-containing protein 11

Regulation collected from pathway and interaction resources:
AR (Androgen receptor) regulates transcription of TXNDC11 [HTRIdb; PMID 20610535]
FOXP3 (Forkhead box protein P3) regulates transcription of TXNDC11 [HTRIdb; PMID 20554955]
Binding partners, no direction known: GFI1B [HPRD, SPIKE; PMID 16713569]; KRT15 [HPRD, SPIKE; PMID 16189514, 16713569]

Intercellular roles and location: intracellular, transmembrane